Pathway: AMP biosynthesis via salvage pathway
Organism: Pseudomonas fluorescens (strain ATCC BAA-477 / NRRL B-23932 / Pf-5)

Class: Purine metabolism

Sub-pathway: AMP from ADP
Step 1 of 1: Adenylate kinase, gene adk (PFL_1148), UniProt Q4KHK4, EC 2.7.4.3
  AMP + ATP = 2 ADP [RHEA:12973]
  Location: Cytoplasm
  Evidence for the pathway: by sequence model

Sub-pathway: AMP from adenine
Step 1 of 1: Adenine phosphoribosyltransferase, gene apt (PFL_1909), UniProt Q4KFF5, EC 2.4.2.7
  AMP + diphosphate = 5-phospho-alpha-D-ribose 1-diphosphate + adenine [RHEA:16609]
  Location: Cytoplasm
  Function: Catalyzes a salvage reaction resulting in the formation of AMP, that is energically less costly than de novo synthesis.
  Evidence for the pathway: by sequence model
